S-methyl-N-butylthiocarbamate sulfoxide
Mus musculus, Comparative Toxicogenomics Database, MeSH C121734

S-methyl-N-butylthiocarbamate sulfoxide results in decreased activity of protein:
- Aldh2 (PMID 9585485)
